hexabromocyclododecane (part 2 of 2)
Rattus norvegicus, Comparative Toxicogenomics Database, MeSH C089796

- [Flame Retardants co-treated with pentabromodiphenyl ether co-treated with decabromobiphenyl ether co-treated with hexabromocyclododecane] results in increased expression of KLKB1 mRNA (PMID 32207525)
- [Flame Retardants co-treated with pentabromodiphenyl ether co-treated with decabromobiphenyl ether co-treated with hexabromocyclododecane] results in increased expression of KLRA17 mRNA (PMID 32207525)
- [Flame Retardants co-treated with pentabromodiphenyl ether co-treated with decabromobiphenyl ether co-treated with hexabromocyclododecane] results in increased expression of KLRA5 mRNA (PMID 32207525)
- [Flame Retardants co-treated with pentabromodiphenyl ether co-treated with decabromobiphenyl ether co-treated with hexabromocyclododecane] results in decreased expression of KLRB1F mRNA (PMID 32207525)
- [Flame Retardants co-treated with pentabromodiphenyl ether co-treated with decabromobiphenyl ether co-treated with hexabromocyclododecane] results in decreased expression of LAMC2 mRNA (PMID 32207525)
- [Flame Retardants co-treated with pentabromodiphenyl ether co-treated with decabromobiphenyl ether co-treated with hexabromocyclododecane] results in increased expression of LY49SI2 mRNA (PMID 32207525)
- [Flame Retardants co-treated with pentabromodiphenyl ether co-treated with decabromobiphenyl ether co-treated with hexabromocyclododecane] results in decreased expression of MAPK15 mRNA (PMID 32207525)
- [Flame Retardants co-treated with pentabromodiphenyl ether co-treated with decabromobiphenyl ether co-treated with hexabromocyclododecane] results in increased expression of MC4R mRNA (PMID 32207525)
- [Flame Retardants co-treated with pentabromodiphenyl ether co-treated with decabromobiphenyl ether co-treated with hexabromocyclododecane] results in decreased expression of MDH1B mRNA (PMID 32207525)
- MIR1 mRNA affects the reaction [hexabromocyclododecane results in increased expression of MEF2A mRNA] (PMID 26476318)
- MIR1 mRNA affects the reaction [hexabromocyclododecane results in increased expression of MEF2A protein] (PMID 26476318)
- [Flame Retardants co-treated with pentabromodiphenyl ether co-treated with decabromobiphenyl ether co-treated with hexabromocyclododecane] results in increased expression of MINAR1 mRNA (PMID 32207525)
- NKX2-5 protein affects the reaction [hexabromocyclododecane results in decreased expression of MIR1 mRNA] (PMID 26476318)
- [Flame Retardants co-treated with pentabromodiphenyl ether co-treated with decabromobiphenyl ether co-treated with hexabromocyclododecane] results in increased expression of MUC5B mRNA (PMID 32207525)
- [Flame Retardants co-treated with pentabromodiphenyl ether co-treated with decabromobiphenyl ether co-treated with hexabromocyclododecane] results in increased expression of MYBPHL mRNA (PMID 32207525)
- [Flame Retardants co-treated with pentabromodiphenyl ether co-treated with decabromobiphenyl ether co-treated with hexabromocyclododecane] results in decreased expression of MYH15 mRNA (PMID 32207525)
- [Flame Retardants co-treated with pentabromodiphenyl ether co-treated with decabromobiphenyl ether co-treated with hexabromocyclododecane] results in decreased expression of NELL1 mRNA (PMID 32207525)
- [Flame Retardants co-treated with pentabromodiphenyl ether co-treated with decabromobiphenyl ether co-treated with hexabromocyclododecane] results in increased expression of NFE2L1 mRNA (PMID 32207525)
- Taurine inhibits the reaction [hexabromocyclododecane affects the expression of NGF protein] (PMID 28849449)
- [Flame Retardants co-treated with pentabromodiphenyl ether co-treated with decabromobiphenyl ether co-treated with hexabromocyclododecane] results in decreased expression of NIPAL3 mRNA (PMID 32207525)
- [Flame Retardants co-treated with pentabromodiphenyl ether co-treated with decabromobiphenyl ether co-treated with hexabromocyclododecane] results in increased expression of NPHS1 mRNA (PMID 32207525)
- [Flame Retardants co-treated with pentabromodiphenyl ether co-treated with decabromobiphenyl ether co-treated with hexabromocyclododecane] results in increased expression of OR1J16 mRNA (PMID 32207525)
- [Flame Retardants co-treated with pentabromodiphenyl ether co-treated with decabromobiphenyl ether co-treated with hexabromocyclododecane] results in decreased expression of OR2F1 mRNA (PMID 32207525)
- [Flame Retardants co-treated with pentabromodiphenyl ether co-treated with decabromobiphenyl ether co-treated with hexabromocyclododecane] results in increased expression of OR4D2 mRNA (PMID 32207525)
- [Flame Retardants co-treated with pentabromodiphenyl ether co-treated with decabromobiphenyl ether co-treated with hexabromocyclododecane] results in decreased expression of OR6C202 mRNA (PMID 32207525)
- [Flame Retardants co-treated with pentabromodiphenyl ether co-treated with decabromobiphenyl ether co-treated with hexabromocyclododecane] results in increased expression of OR7G1 mRNA (PMID 32207525)
- [Flame Retardants co-treated with pentabromodiphenyl ether co-treated with decabromobiphenyl ether co-treated with hexabromocyclododecane] results in decreased expression of PBLD mRNA (PMID 32207525)
- [Flame Retardants co-treated with pentabromodiphenyl ether co-treated with decabromobiphenyl ether co-treated with hexabromocyclododecane] results in decreased expression of PCDH8 mRNA (PMID 32207525)
- [Flame Retardants co-treated with pentabromodiphenyl ether co-treated with decabromobiphenyl ether co-treated with hexabromocyclododecane] results in increased expression of PCSK5 mRNA (PMID 32207525)
- [Flame Retardants co-treated with pentabromodiphenyl ether co-treated with decabromobiphenyl ether co-treated with hexabromocyclododecane] results in decreased expression of PLEKHS1 mRNA (PMID 32207525)
- [[Iodine deficiency co-treated with sodium perchlorate] affects the susceptibility to hexabromocyclododecane] which results in increased expression of PON1 protein (PMID 30090431)
- [[Iodine deficiency co-treated with sodium perchlorate] affects the susceptibility to hexabromocyclododecane] which results in increased expression of PON2 protein (PMID 30090431)
- [Flame Retardants co-treated with pentabromodiphenyl ether co-treated with decabromobiphenyl ether co-treated with hexabromocyclododecane] results in decreased expression of PPP2R2B mRNA (PMID 32207525)
- [Flame Retardants co-treated with pentabromodiphenyl ether co-treated with decabromobiphenyl ether co-treated with hexabromocyclododecane] results in increased expression of PRR18 mRNA (PMID 32207525)
- [Flame Retardants co-treated with pentabromodiphenyl ether co-treated with decabromobiphenyl ether co-treated with hexabromocyclododecane] results in increased expression of PRSS55 mRNA (PMID 32207525)
- [Flame Retardants co-treated with pentabromodiphenyl ether co-treated with decabromobiphenyl ether co-treated with hexabromocyclododecane] results in decreased expression of PSTPIP2 mRNA (PMID 32207525)
- [Flame Retardants co-treated with pentabromodiphenyl ether co-treated with decabromobiphenyl ether co-treated with hexabromocyclododecane] results in decreased expression of PTCHD1 mRNA (PMID 32207525)
- [Flame Retardants co-treated with pentabromodiphenyl ether co-treated with decabromobiphenyl ether co-treated with hexabromocyclododecane] results in decreased expression of PTH2R mRNA (PMID 32207525)
- [Flame Retardants co-treated with pentabromodiphenyl ether co-treated with decabromobiphenyl ether co-treated with hexabromocyclododecane] results in decreased expression of RAB3B mRNA (PMID 32207525)
- [Flame Retardants co-treated with pentabromodiphenyl ether co-treated with decabromobiphenyl ether co-treated with hexabromocyclododecane] results in increased expression of RATNP-3B mRNA (PMID 32207525)
- [Flame Retardants co-treated with pentabromodiphenyl ether co-treated with decabromobiphenyl ether co-treated with hexabromocyclododecane] results in decreased expression of RNF152 mRNA (PMID 32207525)
- [Flame Retardants co-treated with pentabromodiphenyl ether co-treated with decabromobiphenyl ether co-treated with hexabromocyclododecane] results in increased expression of RT1-T24-2 mRNA (PMID 32207525)
- [Flame Retardants co-treated with pentabromodiphenyl ether co-treated with decabromobiphenyl ether co-treated with hexabromocyclododecane] results in decreased expression of RTL4 mRNA (PMID 32207525)
- [Flame Retardants co-treated with pentabromodiphenyl ether co-treated with decabromobiphenyl ether co-treated with hexabromocyclododecane] results in decreased expression of SCG2 mRNA (PMID 32207525)
- [Flame Retardants co-treated with pentabromodiphenyl ether co-treated with decabromobiphenyl ether co-treated with hexabromocyclododecane] results in increased expression of SCX mRNA (PMID 32207525)
- [Flame Retardants co-treated with pentabromodiphenyl ether co-treated with decabromobiphenyl ether co-treated with hexabromocyclododecane] results in increased expression of SLC22A12 mRNA (PMID 32207525)
- [Flame Retardants co-treated with pentabromodiphenyl ether co-treated with decabromobiphenyl ether co-treated with hexabromocyclododecane] results in decreased expression of SLC25A53 mRNA (PMID 32207525)
- [Flame Retardants co-treated with pentabromodiphenyl ether co-treated with decabromobiphenyl ether co-treated with hexabromocyclododecane] results in increased expression of SLFN1 mRNA (PMID 32207525)
- [Flame Retardants co-treated with pentabromodiphenyl ether co-treated with decabromobiphenyl ether co-treated with hexabromocyclododecane] results in decreased expression of SORCS2 mRNA (PMID 32207525)
- [Flame Retardants co-treated with pentabromodiphenyl ether co-treated with decabromobiphenyl ether co-treated with hexabromocyclododecane] results in increased expression of SORD mRNA (PMID 32207525)
- [Flame Retardants co-treated with pentabromodiphenyl ether co-treated with decabromobiphenyl ether co-treated with hexabromocyclododecane] results in decreased expression of SOX14 mRNA (PMID 32207525)
- [Flame Retardants co-treated with pentabromodiphenyl ether co-treated with decabromobiphenyl ether co-treated with hexabromocyclododecane] results in decreased expression of SPP1 mRNA (PMID 32207525)
- [Flame Retardants co-treated with pentabromodiphenyl ether co-treated with decabromobiphenyl ether co-treated with hexabromocyclododecane] results in decreased expression of STOX2 mRNA (PMID 32207525)
- [Flame Retardants co-treated with pentabromodiphenyl ether co-treated with decabromobiphenyl ether co-treated with hexabromocyclododecane] results in decreased expression of SUV39H2 mRNA (PMID 32207525)
- [Flame Retardants co-treated with pentabromodiphenyl ether co-treated with decabromobiphenyl ether co-treated with hexabromocyclododecane] results in decreased expression of SYT1 mRNA (PMID 32207525)
- [Flame Retardants co-treated with pentabromodiphenyl ether co-treated with decabromobiphenyl ether co-treated with hexabromocyclododecane] results in increased expression of TDPOZ2 mRNA (PMID 32207525)
- [Flame Retardants co-treated with pentabromodiphenyl ether co-treated with decabromobiphenyl ether co-treated with hexabromocyclododecane] results in increased expression of TFEC mRNA (PMID 32207525)
- [Flame Retardants co-treated with pentabromodiphenyl ether co-treated with decabromobiphenyl ether co-treated with hexabromocyclododecane] results in decreased expression of TGM6 mRNA (PMID 32207525)
- [Flame Retardants co-treated with pentabromodiphenyl ether co-treated with decabromobiphenyl ether co-treated with hexabromocyclododecane] results in decreased expression of TMEM182 mRNA (PMID 32207525)
- [Flame Retardants co-treated with pentabromodiphenyl ether co-treated with decabromobiphenyl ether co-treated with hexabromocyclododecane] results in decreased expression of TNFAIP3 mRNA (PMID 32207525)
- [Flame Retardants co-treated with pentabromodiphenyl ether co-treated with decabromobiphenyl ether co-treated with hexabromocyclododecane] results in decreased expression of TNFRSF11B mRNA (PMID 32207525)
- [Flame Retardants co-treated with pentabromodiphenyl ether co-treated with decabromobiphenyl ether co-treated with hexabromocyclododecane] results in decreased expression of TPPP3 mRNA (PMID 32207525)
- [Flame Retardants co-treated with pentabromodiphenyl ether co-treated with decabromobiphenyl ether co-treated with hexabromocyclododecane] results in increased expression of TREM2 mRNA (PMID 32207525)
- [Flame Retardants co-treated with pentabromodiphenyl ether co-treated with decabromobiphenyl ether co-treated with hexabromocyclododecane] results in increased expression of VMN2R105 mRNA (PMID 32207525)
- [Flame Retardants co-treated with pentabromodiphenyl ether co-treated with decabromobiphenyl ether co-treated with hexabromocyclododecane] results in increased expression of VOM2R12 mRNA (PMID 32207525)
- [Flame Retardants co-treated with pentabromodiphenyl ether co-treated with decabromobiphenyl ether co-treated with hexabromocyclododecane] results in decreased expression of VSIG8 mRNA (PMID 32207525)
- [Flame Retardants co-treated with pentabromodiphenyl ether co-treated with decabromobiphenyl ether co-treated with hexabromocyclododecane] results in increased expression of ZDHHC23 mRNA (PMID 32207525)

Effects on cell and tissue processes:
- [Halogenated Diphenyl Ethers co-treated with hexabromocyclododecane] results in increased antral ovarian follicle growth, in Ovary, Granulosa Cells (PMID 26607716)
- [Halogenated Diphenyl Ethers co-treated with hexabromocyclododecane] results in increased antral ovarian follicle growth, in Ovary, Theca Cells (PMID 26607716)
- [hexabromocyclododecane co-treated with CGA protein] results in decreased ATP biosynthetic process, in Leydig Cells, Cells, Cultured (PMID 25447410)
- hexabromocyclododecane results in decreased ATP biosynthetic process, in Leydig Cells, Cells, Cultured (PMID 25447410)
- hexabromocyclododecane affects calcium ion homeostasis, in Myocytes, Cardiac, Cell Line (PMID 26476318)
- [hexabromocyclododecane co-treated with CGA protein] results in decreased cAMP biosynthetic process, in Leydig Cells, Cells, Cultured (PMID 25447410)
- hexabromocyclododecane results in decreased cAMP biosynthetic process, in Leydig Cells, Cells, Cultured (PMID 25447410)
- [Flame Retardants co-treated with pentabromodiphenyl ether co-treated with decabromobiphenyl ether co-treated with hexabromocyclododecane] results in decreased developmental process involved in reproduction, in Genitalia, Female (PMID 32207525)
- [Flame Retardants co-treated with pentabromodiphenyl ether co-treated with decabromobiphenyl ether co-treated with hexabromocyclododecane] results in increased developmental process involved in reproduction, in Mammary Glands, Animal (PMID 33252648)
- [Flame Retardants co-treated with pentabromodiphenyl ether co-treated with decabromobiphenyl ether co-treated with hexabromocyclododecane] results in increased epithelial cell proliferation involved in mammary gland duct elongation, in Mammary Glands, Animal, Epithelial Cells (PMID 33252648)
- [Flame Retardants co-treated with pentabromodiphenyl ether co-treated with decabromobiphenyl ether co-treated with hexabromocyclododecane] results in decreased estrus, in Genitalia, Female (PMID 32207525)
- hexabromocyclododecane affects glial cell growth, in Gyrus Cinguli (PMID 23914054)
- hexabromocyclododecane results in increased negative regulation of cell population proliferation, in PC12 Cells (PMID 28849447)
- Taurine inhibits the reaction [hexabromocyclododecane results in increased negative regulation of cell population proliferation], in PC12 Cells (PMID 28849447)
- hexabromocyclododecane promotes the reaction [[Iodine deficiency co-treated with sodium perchlorate] results in increased negative regulation of insulin secretion], in Blood (PMID 30090431)
- [Flame Retardants co-treated with pentabromodiphenyl ether co-treated with decabromobiphenyl ether co-treated with hexabromocyclododecane] results in decreased ovarian follicle development, in Ovarian Follicle (PMID 32207525)
- hexabromocyclododecane results in increased positive regulation of apoptotic process, in PC12 Cells (PMID 28849447)
- Taurine inhibits the reaction [hexabromocyclododecane results in increased positive regulation of apoptotic process], in PC12 Cells (PMID 28849447)
- hexabromocyclododecane affects regulation of cell size, in Hepatocytes (PMID 32679240)
- hexabromocyclododecane affects regulation of mitochondrial membrane potential, in Leydig Cells, Cells, Cultured (PMID 25447410)
- [hexabromocyclododecane co-treated with CGA protein] affects regulation of mitochondrial membrane potential, in Leydig Cells, Cells, Cultured (PMID 25447410)
- hexabromocyclododecane affects regulation of thyroid hormone generation, in Blood (PMID 30090431)
- [hexabromocyclododecane affects regulation of thyroid hormone generation] which affects the secretion of Triiodothyronine, in Blood (PMID 30090431)
- [[Iodine deficiency co-treated with sodium perchlorate] results in increased response to toxic substance] which results in increased uptake of and affects the susceptibility to hexabromocyclododecane, in Blood (PMID 30090431)
- CGA protein inhibits the reaction [hexabromocyclododecane results in increased testosterone biosynthetic process], in Leydig Cells, Cells, Cultured (PMID 25447410)
- [Halogenated Diphenyl Ethers co-treated with hexabromocyclododecane] results in increased testosterone biosynthetic process, in Serum (PMID 26607716)
- hexabromocyclododecane results in increased testosterone biosynthetic process, in Leydig Cells, Cells, Cultured (PMID 25447410)
- [Flame Retardants co-treated with pentabromodiphenyl ether co-treated with decabromobiphenyl ether co-treated with hexabromocyclododecane] results in decreased vagina development, in Vagina (PMID 32207525)
